Isopentenyl diphosphate biosynthesis via DXP pathway in Mycobacterium avium (strain 104)

Class: Isoprenoid biosynthesis

Sub-pathway: isopentenyl diphosphate from 1-deoxy-D-xylulose 5-phosphate
Step 1 of 6: 1-deoxy-D-xylulose 5-phosphate reductoisomerase, gene dxr (MAV_3727), UniProt A0QJ14, EC 1.1.1.267
  1-deoxy-D-xylulose 5-phosphate + NADPH + H(+) => 2-C-methyl-D-erythritol 4-phosphate + NADP(+) [RHEA:13717]
  Cofactors: Mg(2+), Mn(2+)
  Evidence for the pathway: by sequence model
Step 3 of 6: 4-diphosphocytidyl-2-C-methyl-D-erythritol kinase, gene ispE (MAV_1149), UniProt A0QBW1, EC 2.7.1.148
  4-CDP-2-C-methyl-D-erythritol + ATP = 4-CDP-2-C-methyl-D-erythritol 2-phosphate + ADP + H(+) [RHEA:18437]
  Function: Catalyzes the phosphorylation of the position 2 hydroxy group of 4-diphosphocytidyl-2C-methyl-D-erythritol.
  Evidence for the pathway: by sequence model
Step 4 of 6: 2-C-methyl-D-erythritol 2,4-cyclodiphosphate synthase, gene ispF (MAV_0572), UniProt A0QAB4, EC 4.6.1.12
  4-CDP-2-C-methyl-D-erythritol 2-phosphate = 2-C-methyl-D-erythritol 2,4-cyclic diphosphate + CMP [RHEA:23864]
  Cofactors: a divalent metal cation
  Function: Involved in the biosynthesis of isopentenyl diphosphate (IPP) and dimethylallyl diphosphate (DMAPP), two major building blocks of isoprenoid compounds. Catalyzes the conversion of 4-diphosphocytidyl-2-C-methyl-D-erythritol 2-phosphate (CDP-ME2P) to 2-C-methyl-D-erythritol 2,4-cyclodiphosphate (ME-CPP) with a corresponding release of cytidine 5-monophosphate (CMP).
  Evidence for the pathway: by sequence model
